ModelSEED biochemistry: EC 6.1.3

1 reactions.

ATP + (2R,3S)-2-dodecyl-3-hydroxyhexadecanoate <=> PPi + AMP + 3-dodecyl-4-tridecyloxetan-2-one
  unnamed reaction, rxn41283; EC 6.1.3.1; MetaCyc RXN-18553